# growth hormone-inducible transmembrane protein
KEGG ortholog K21890
Symbol: GHITM, DERP2, TMBIM5

Functional classification
* KEGG Orthology (KO) > Brite Hierarchies > Protein families: signaling and cellular processes > Transporters
* Transporters > Other transporters > Pores ion channels

Genes in model organisms
* Homo sapiens (human): GHITM
* Mus musculus (house mouse): Ghitm
* Drosophila melanogaster (fruit fly): Mics1, CG2076
* Caenorhabditis elegans (nematode): K11H12.8
* Rattus norvegicus (rat): Ghitm
* Danio rerio (zebrafish): ghitm

Cross-references
* TC: 1.A.14.1.5

References
* Li Y et al. Identification, isolation, and cloning of growth hormone (GH)-inducible interscapular brown adipose complementary deoxyribonucleic acid from GH antagonist mice. Endocrinology 142:2937-45 (2001) doi:10.1210/endo.142.7.8233
* Lisak DA et al. The transmembrane Bax inhibitor motif (TMBIM) containing protein family: Tissue expression, intracellular localization and effects on the ER CA(2)(+)-filling state. Biochim Biophys Acta 1853:2104-14 (2015) doi:10.1016/j.bbamcr.2015.03.002
